MNXR206955: reaction in the MetaNetX namespace

Reaction: H(+) (MNXM1) [side 1] + ADP (MNXM40333) [side 1] + beta-D-fructuronic acid (MNXM731183) [side 1] + phosphate (MNXM9) [side 1] = ATP (MNXM3) [side 1] + beta-D-fructuronic acid (MNXM731183) [side 2] + H2O (WATER) [side 1]
Mass and charge balanced. Transport between compartments.
Compounds:
- H(+) (MNXM1; mnx:PROTON), H, charge 1, SMILES [H+]
- ADP (MNXM40333; chebi:456216), C10H12N5O10P2, charge -3, SMILES NC1=NC=NC2=C1N=CN2[C@@H]1O[C@H](COP(=O)([O-])OP(=O)([O-])[O-])[C@@H](O)[C@H]1O
- beta-D-fructuronic acid (MNXM731183; chebi:47949), C6H10O7, charge 0, SMILES O=C(O)[C@H]1O[C@](O)(CO)[C@@H](O)[C@@H]1O
- phosphate (MNXM9; chebi:43474), HO4P, charge -2, SMILES [H]OP(=O)([O-])[O-]
- ATP (MNXM3; chebi:30616), C10H12N5O13P3, charge -4, SMILES NC1=NC=NC2=C1N=CN2[C@@H]1O[C@H](COP(=O)([O-])OP(=O)([O-])OP(=O)([O-])[O-])[C@@H](O)[C@H]1O
- H2O (WATER; mnx:WATER), H2O, charge 0, SMILES [H]O[H]

The same reaction in each source database:
- VMH TAGURabcpp: Water [cytosol] + ATP [cytosol] + D-Tagaturonate [periplasm] => h [cytosol] + ADP [cytosol] + hydrogenphosphate [cytosol] + D-Tagaturonate [cytosol]
